1,4-dihydroxy-2-naphthoate biosynthesis in Arthrobacter sp. (strain FB24)

Class: Quinol/quinone metabolism

Sub-pathway: 1,4-dihydroxy-2-naphthoate from chorismate
Step 2 of 7: 2-succinyl-5-enolpyruvyl-6-hydroxy-3-cyclohexene-1-carboxylate synthase, gene menD (Arth_3138), UniProt A0JZP6, EC 2.2.1.9
  isochorismate + 2-oxoglutarate + H(+) = 5-enolpyruvoyl-6-hydroxy-2-succinyl-cyclohex-3-ene-1-carboxylate + CO2 [RHEA:25593]
  Cofactors: Mg(2+), Mn(2+), thiamine diphosphate
  Function: Catalyzes the thiamine diphosphate-dependent decarboxylation of 2-oxoglutarate and the subsequent addition of the resulting succinic semialdehyde-thiamine pyrophosphate anion to isochorismate to yield 2-succinyl-5-enolpyruvyl-6-hydroxy-3-cyclohexene-1-carboxylate (SEPHCHC).
  Evidence for the pathway: by sequence model
